EC 1.1.1.386: ipsdienol dehydrogenase (BRENDA)
Synonyms: IDOLDH

Protein:
- IDOLDH (G5DGA8); Ips pini [Figueroa-Teran 2012, Figueroa-Teran 2016]

Natural substrates and products:
- (4R)-ipsdienol + NAD(P)+ -> ipsdienone + NAD(P)H + H+ (the enzyme is involved in pheromon production); Ips pini [Figueroa-Teran 2012]
- (R)-ipsdienol + NADP+ <=> ipsdienone + NADPH + H+ (stereospecific reaction); Ips pini [Figueroa-Teran 2016]
- racemic ipsenol + NADP+ <=> ipsenone + NADPH + H+; Ips pini [Figueroa-Teran 2016]

Substrates and products:
- the enzyme stereospecifically reduces both ketones to their corresponding (R)-alcohols. Low activity with (R)-menthone, 3-penten-2-ol, 17beta-estradiol, poor or no activity with (S)-ipsdienol, nerol, geraniol, myrcene, citral, 4-methyl-3-penten-2-one, 4-methyl-2-pentanone, 4-methyl-2-pentanol, acetone, 1,3-butendiol, etanol, 2-propanol, 3-hydroxybutyrate, and 2-oxobutyrate, substrate specificity, overview. Product identification by GC-MS analysis; Ips pini [Figueroa-Teran 2016]
- (4R)-ipsdienol + NAD+ -> ipsdienone + NADH + H+ (no activity with (4S)-ipsdienol. The enzyme shows similar specific activities with NAD+ and NADP+); Ips pini [Figueroa-Teran 2012]
- (4R)-ipsdienol + NADP+ -> ipsdienone + NADPH + H+ (no activity with (4S)-ipsdienol. The enzyme shows similar specific activities with NAD+ and NADP+); Ips pini [Figueroa-Teran 2012]
- (R)-ipsdienol + NADP+ <=> ipsdienone + NADPH + H+ (stereospecific reaction, no activity with (S)-ipsdienol. The oxidation of (R)-ipsdienol is 6.3times higher than that for the reduction of ipsdienone); Ips pini [Figueroa-Teran 2016]
- ipsdienone + NADPH + H+ <=> (R)-ipsdienol + NADP+ (stereospecific reaction); Ips pini [Figueroa-Teran 2016]
- ipsenone + NADPH + H+ <=> racemic ipsenol + NADP+; Ips pini [Figueroa-Teran 2016]

Cofactors:
- NAD+ (the enzyme shows similar specific activities with NAD+ and NADP+); Ips pini [Figueroa-Teran 2012]
- NADP+; Ips pini [Figueroa-Teran 2016]
- NADP+ (the enzyme shows similar specific activities with NAD+ and NADP+); Ips pini [Figueroa-Teran 2012]
- NADPH; Ips pini [Figueroa-Teran 2016]

Inhibitors (-):
- 1,3-butanediol, nerol, geraniol, citral, (S)-ipsdienol do not act as inhibitors; Ips pini [Figueroa-Teran 2016]
- (-)-menthone; Ips pini [Figueroa-Teran 2016]
- 1,10-phenanthroline; Ips pini [Figueroa-Teran 2016]
- 1-propanol; Ips pini [Figueroa-Teran 2016]
- 2-propanol; Ips pini [Figueroa-Teran 2016]
- ipsdienone; Ips pini [Figueroa-Teran 2016]

Ki:
- 0.015 mM for ipsdienone (pH 7.5, 25°C, recombinant enzyme); Ips pini [Figueroa-Teran 2016]
- 0.03 mM for (-)-menthone (pH 7.5, 25°C, recombinant enzyme); Ips pini [Figueroa-Teran 2016]
- 33.6 mM for 1-propanol (pH 7.5, 25°C, recombinant enzyme); Ips pini [Figueroa-Teran 2016]
- 9.9 mM for 2-propanol (pH 7.5, 25°C, recombinant enzyme); Ips pini [Figueroa-Teran 2016]

KM:
- kinetics, recombinant enzyme; Ips pini [Figueroa-Teran 2016]
- 0.000008 mM for NADP+ (pH 7.5, 25°C, recombinant enzyme, with (R)-ipsdienol); Ips pini [Figueroa-Teran 2016]
- 0.002 mM for ipsdienone (pH 7.5, 25°C, recombinant enzyme); Ips pini [Figueroa-Teran 2016]
- 0.003 mM for ipsenone (pH 7.5, 25°C, recombinant enzyme); Ips pini [Figueroa-Teran 2016]
- 0.009 mM for racemic ipsenol (pH 7.5, 25°C, recombinant enzyme); Ips pini [Figueroa-Teran 2016]
- 0.527 mM for (R)-ipsdienol (pH 7.5, 25°C, recombinant enzyme); Ips pini [Figueroa-Teran 2016]
- 0.58 mM for (4R)-ipsdienol (pH 7.8, 25°C); Ips pini [Figueroa-Teran 2012]

Specific activity:
- 0.0163 µmol/min/mg (pH 7.8, 25°C); Ips pini [Figueroa-Teran 2012]
- 0.05 µmol/min/mg (partially purified recombinant enzyme, pH 7.5, 25°C, substrate ipsdienone); Ips pini [Figueroa-Teran 2016]
- 0.092 µmol/min/mg (partially purified recombinant enzyme, pH 7.5, 25°C, substrate ipsenone); Ips pini [Figueroa-Teran 2016]
- 0.196 µmol/min/mg (partially purified recombinant enzyme, pH 7.5, 25°C, substrate racemic ipsenol); Ips pini [Figueroa-Teran 2016]
- 0.52-0.525 µmol/min/mg (partially purified recombinant enzyme, pH 7.5, 25°C, Tris-HCl or phosphate buffer, substrate (R)-ipsdienol); Ips pini [Figueroa-Teran 2016]

Function:
- the enzyme contains the typical Rossmann-fold motif for nucleotide binding and the catalytic tetrad that are highly conserved; Ips pini [Figueroa-Teran 2016]
- evolution (the enzyme belongs to the short-chain oxidoreductase ipsdienol dehydrogenases); Ips pini [Figueroa-Teran 2016]
- metabolism (the enzyme is involved in pheromon production); Ips pini [Figueroa-Teran 2012]
- physiological function (Ips spp. bark beetles use ipsdienol, ipsenol, ipsdienone and ipsenone as aggregation pheromone components and pheromone precursors. For Ips pini, the short-chain oxidoreductase ipsdienol dehydrogenase (IDOLDH) converts (R)-ipsdienol to ipsdienone, and thus likely plays a role in determining pheromone composition. Different IDOLDH orthologues and or activity levels contribute to differences in Ips spp. pheromone composition); Ips pini [Figueroa-Teran 2016]

Localisation:
- cytosol; Ips pini [Figueroa-Teran 2012]

Source tissue:
- IDOLDH expression pattern, overview; Ips pini [Figueroa-Teran 2016]
- midgut (transcript levels are highest in pheromone producing tissue: the anterior midgut of fed males. The protein is detected only in male midguts); Ips pini [Figueroa-Teran 2012]

Subunits:
- homotetramer (4 * 27500, recombinant enzyme, SDS-PAGE, functional enzyme form); Ips pini [Figueroa-Teran 2016]

Molecular weight:
- 117000 Da (recombinant enzyme, gel filtration); Ips pini [Figueroa-Teran 2016]
- 28000 Da (calculated from sequence); Ips pini [Figueroa-Teran 2012]

pH optimum:
- 7.5 (assay at); Ips pini [Figueroa-Teran 2016]
- 7.8 (assay at); Ips pini [Figueroa-Teran 2012]

Temperature optimum:
- 25 °C (assay at); Ips pini [Figueroa-Teran 2012, Figueroa-Teran 2016]

pI:
- 5.8 (calculated from sequence); Ips pini [Figueroa-Teran 2012]

Cloning:
- gene IDOLDH, recombinant expression in Spodoptera frugiperda Sf9 cells via baculovirus transfection method; Ips pini [Figueroa-Teran 2016]
- the recombinant enzyme is produced in Sf9 cells using a baculovirus expression system; Ips pini [Figueroa-Teran 2012]

Purification:
- recombinant enzyme about 2.5fold from Sf9 cells by ammonium sulfate fractionation; Ips pini [Figueroa-Teran 2016]

Names used:
- IDOLDH; Ips pini [Figueroa-Teran 2012, Figueroa-Teran 2016]

References:
[Figueroa-Teran 2012] Figueroa-Teran, R.; Welch, W.H.; Blomquist, G.J.; Tittiger, C. Ipsdienol dehydrogenase (IDOLDH): a novel oxidoreductase important for Ips pini pheromone production (2012), Insect Biochem. Mol. Biol., 42, 81-90.
[Figueroa-Teran 2016] Figueroa-Teran, R.; Pak, H.; Blomquist, G.J.; Tittiger, C. High substrate specificity of ipsdienol dehydrogenase (IDOLDH), a short-chain dehydrogenase from Ips pini bark beetles (2016), J. Biochem., 160, 141-151 .